OX40/OX40L Axis Regulates T Follicular Helper Cell Differentiation: Implications for Autoimmune Diseases
The OX40/OX40L Axis Regulates T Follicular Helper Cell Differentiation: Implications for Autoimmune Diseases. NanNan Fu, et al. Front Immunol. 2021;12:670637. PMC8256170, F2

OX40 signaling pathways mediating Tfh differentiation. Both TCR and OX40 can activate PI3K, including P110 and P85 subunit, further leading to phosphorylation of AKT. pAKT then phosphorylates the FOXO1 transcription factor, which can subsequently be exported out of the nucleus and degraded. FOXO1, which represses Bcl6, is recognized as an inhibitor of Tfh differentiation. In addition, OX40 synergizes with TCR to allow Ca2+ influx and nuclear accumulation of NFATc1 and NFATc2. Overall, OX40 may mediate Tfh cell activity by augmenting TCR signaling via the NFAT or PI3K-Akt pathway.

Automatic matches of the figure's words to Homo sapiens gene names (unchecked): APC, CXCR5, TRAF2
Automatic matches of the figure's words to Mus musculus gene names (unchecked): Apc, Cxcr5, Traf2
